arachidyl coenzyme A (cpd15931) in ModelSEED biochemistry

formula C41H70N7O17P3S, charge -4, mass 1057.0

BiGG arachcoa

Formed in:
- ATP + CoA + Arachidic acid <=> PPi + AMP + arachidyl coenzyme A (rxn10706)
Consumed in:
- ACP + arachidyl coenzyme A <=> CoA + H+ + eicosanoyl-ACP (rxn10759)